RNA-binding protein Hfq (hfq, b4172, UniProt P0A6X3)

Organism: Escherichia coli K-12 MG1655
General function: regulation of transcription, DNA-templated
Specific function: RNA chaperone that binds small regulatory RNA (sRNAs) and mRNAs to facilitate mRNA translational regulation in response to envelope stress, environmental stress and changes in metabolite concentrations. Involved in the regulation of stress responses mediated by the sigma factors RpoS, sigma-E and sigma-32 (PubMed:17158661). Binds with high specificity to tRNAs (PubMed:18230766). Binds sRNA antitoxin RalA (PubMed:24748661). In vitro, stimulates synthesis of long tails by poly(A) polymerase I (PubMed:10677490). Required for RNA phage Qbeta replication (PubMed:805130). Seems to play a role in persister cell formation; upon overexpression decreases persister cell formation while deletion increases persister formation (PubMed:19909729).

Gene Ontology
Function: bent DNA binding; negative regulation of translation, ncRNA-mediated; positive regulation of translation, ncRNA-mediated; regulation of transcription, DNA-templated; RNA binding